Pyruvate decarboxylase isozyme 2 (PDC5, YLR134W, UniProt P16467)

Organism: Saccharomyces cerevisiae S288C
EC: 4.1.1.-, 4.1.1.43, 4.1.1.72, 4.1.1.74
Location: Cytoplasm. Nucleus
General function: Involved in magnesium ion binding
Specific function: Second most abundant of three pyruvate decarboxylases (PDC1, PDC5, PDC6) implicated in the nonoxidative conversion of pyruvate to acetaldehyde and carbon dioxide during alcoholic fermentation. Most of the produced acetaldehyde is subsequently reduced to ethanol, but some is required for cytosolic acetyl-CoA production for biosynthetic pathways. The enzyme is also one of five 2-oxo acid decarboxylases (PDC1, PDC5, PDC6, ARO10, and THI3) able to decarboxylate more complex 2-oxo acids (alpha-keto-acids) than pyruvate, which seem mainly involved in amino acid catabolism. Here the enzyme catalyzes the decarboxylation of amino acids, which, in a first step, have been transaminated to the corresponding 2-oxo acids. In a third step, the resulting aldehydes are reduced to alcohols, collectively referred to as fusel oils or alcohols. Its preferred substrates are the transaminated amino acids valine, isoleucine, phenylalanine, and tryptophan, whereas leucine is no substrate. In a side-reaction the carbanionic intermediate (or active aldehyde) generated by decarboxylation or by activation of an aldehyde can react with an aldehyde via condensation (or carboligation) yielding a 2-hydroxy ketone, collectively called acyloins

Pathways
Ethanol fermentation (PW002448); Isoleucine degradation (PW002491); Phenylalanine metabolism (PW002437); Pyruvate metabolism (PW002447); Tryptophan metabolism (PW002442); Glycolysis / Gluconeogenesis (ec00010); Phenylalanine metabolism (ec00360); Pyruvate metabolism (ec00620); Tryptophan metabolism (ec00380); Tyrosine metabolism (ec00350)

Reactions
keto-phenylpyruvic acid + hydron => Carbon dioxide + Phenylacetaldehyde
(4-hydroxyphenyl)pyruvic acid + hydron => 4-Hydroxyphenylacetaldehyde + Carbon dioxide
3-(indol-3-yl)pyruvate + hydron => Indoleacetaldehyde + Carbon dioxide
Pyruvic acid + hydron => Carbon dioxide + Acetaldehyde
Alpha-Ketoisovaleric acid + hydron => Carbon dioxide + isobutyraldehyde
hydron + (S)-3-methyl-2-oxovaleric acid => 2-Methylbutanal + Carbon dioxide
Acetaldehyde => (R)-Acetoin
hydron + 3-(indol-3-yl)pyruvic acid <=> Indoleacetaldehyde + Carbon dioxide
hydron + keto-phenylpyruvic acid => Phenylacetaldehyde + Carbon dioxide

Metabolites
Acetaldehyde; Phenylacetaldehyde; (S)-3-methyl-2-oxovaleric acid; 3-(indol-3-yl)pyruvic acid; Pyruvic acid; Indoleacetaldehyde; Alpha-Ketoisovaleric acid; (R)-Acetoin; isobutyraldehyde; 2-Methylbutanal; keto-phenylpyruvic acid; hydron; Carbon dioxide; (4-hydroxyphenyl)pyruvic acid; 3-(indol-3-yl)pyruvate; 4-Hydroxyphenylacetaldehyde

Gene Ontology
Function: transferase activity; lyase activity; carbon-carbon lyase activity; carboxy-lyase activity; binding; ion binding; cation binding; metal ion binding; vitamin binding; magnesium ion binding; thiamin pyrophosphate binding; catalytic activity

References
PMID 2185016, PMID 9169871, PMID 9341119, PMID 9655924, PMID 9655908, PMID 9748245, PMID 10231381, PMID 10338141, PMID 10234824, PMID 11141278, PMID 10753893, PMID 12902239, PMID 12499363, PMID 14562095, PMID 14562106, PMID 12872131